PSAT1 (Homo sapiens): relations recorded in PathBank
These relations were computed from reaction records, so a cited paper may support only one of the underlying steps.

PSAT1 catalyses a step that follows the step catalysed by AADAT [PMID 12126930, 12633500, 18620547]; ABAT [PMID 7851425, 11238307, 12633500]; BCAT1 [PMID 6933702, 9165094, 12633500, 16141215]; GGT6 [PMID 9080, 19463, 2573352, 8813074, 12633500, 17924658 and 3 more]; GOT1 [PMID 2225456, 2241899, 3346220, 6930651, 7113743, 7460273 and 5 more]; GPT [PMID 1931970, 11863375, 12633500]; GPT2 [PMID 11863375, 12633500]; IDH1 [PMID 12633500, 15173171]; NADSYN1 [PMID 12547821, 12633500]; OPLAH [PMID 9516961, 9751079, 12633500, 21651516]; TAT [PMID 6128088, 7999802, 12633500, 16602095, 16640556, 21153519].
PSAT1 catalyses a step that precedes the step catalysed by AADAT [PMID 12126930, 12633500, 18620547]; ABAT [PMID 7851425, 11238307, 12633500]; BCAT1 [PMID 6933702, 9165094, 12633500, 16141215]; GCLC [PMID 9675072, 12633500, 16608839]; GCLM [PMID 9675072, 12633500, 16608839]; GOT1 [PMID 2225456, 2241899, 3346220, 6930651, 7113743, 7460273 and 5 more]; GPT [PMID 1931970, 9866202, 11863375, 12633500, 16489927]; GPT2 [PMID 9866202, 11863375, 12633500, 16489927]; SLC25A22; TAT [PMID 6128088, 7999802, 12633500, 16602095, 16640556, 21153519].